Ortholog: 4-hydroxy-3-polyprenylbenzoate decarboxylase
KEGG ortholog K03182
Symbol: ubiD
EC: 4.1.1.98

Reactions catalysed:
* 2-Polyprenylphenol + CO2 <=> 4-Hydroxy-3-polyprenylbenzoate (R04985)
* 3-Octaprenyl-4-hydroxybenzoate <=> 2-Octaprenylphenol + CO2 (R04986)

Pathways:
* Ubiquinone and other terpenoid-quinone biosynthesis (map00130)
* Metabolic pathways (map01100)
* Biosynthesis of secondary metabolites (map01110)
* Biosynthesis of cofactors (map01240)

Modules:
* Ubiquinone biosynthesis, prokaryotes, chorismate (+ polyprenyl-PP) => ubiquinol (M00117)
* Ubiquinone biosynthesis, O2-independent, prokaryotes, chorismate (+ polyprenyl-PP) => ubiquinol (M00989)

Functional classification:
* Enzymes > 4. Lyases > 4.1  Carbon-carbon lyases > 4.1.1  Carboxy-lyases > 4.1.1.98  4-hydroxy-3-polyprenylbenzoate decarboxylase

Genes in model organisms:
* Escherichia coli K-12 MG1655: ubiD
* Pseudomonas aeruginosa PAO1: PA5237
* Synechocystis sp. PCC 6803: sll0936

Cross-references:
* COG: COG0043
* GO: 0008694

References:
* Zhang H and Javor GT. Identification of the ubiD gene on the Escherichia coli chromosome. J Bacteriol 182:6243-6 (2000) doi:10.1128/JB.182.21.6243-6246.2000
